Reaction catalysed:
- D-xylulose + ATP = D-xylulose 5-phosphate + ADP + H(+)
Rhea reactions: D-xylulose + ATP = D-xylulose 5-phosphate + ADP + H(+) (RHEA:10964)
Cofactors recorded on its proteins: a divalent metal cation (1)
Pathways recorded on its proteins:
- Isoprenoid biosynthesis; carotenoid biosynthesis (1)

Swiss-Prot proteins (34 in 34 organisms):
- Actinoplanes missouriensis (strain ATCC 14538 / DSM 43046 / CBS 188.64 / JCM 3121 / NBRC 102363 / NCIMB 12654 / NRRL B-3342 / UNCC 431): xylB (P12867)
- Actinoplanes sp. (strain ATCC 31351 / 3876) (Ampullariella sp.): xylB (P54271)
- Arabidopsis thaliana (Mouse-ear cress): XK2 (Q949W8)
- Arthrobacter sp. (strain NRRL B3728): xylB (P26909)
- Arthroderma otae (strain ATCC MYA-4605 / CBS 113480) (Microsporum canis): xkiA (C5FSW4)
- Aspergillus clavatus (strain ATCC 1007 / CBS 513.65 / DSM 816 / NCTC 3887 / NRRL 1 / QM 1276 / 107): xkiA (A1CAU3)
- Aspergillus fischeri (strain ATCC 1020 / DSM 3700 / CBS 544.65 / FGSC A1164 / JCM 1740 / NRRL 181 / WB 181) (Neosartorya fischeri): xkiA (A1DEK3)
- Aspergillus flavus (strain ATCC 200026 / FGSC A1120 / IAM 13836 / NRRL 3357 / JCM 12722 / SRRC 167): xkiA (B8NTI4)
- Aspergillus fumigatus (strain ATCC MYA-4609 / CBS 101355 / FGSC A1100 / Af293) (Neosartorya fumigata): xkiA (Q4WUV8)
- Aspergillus fumigatus (strain CBS 144.89 / FGSC A1163 / CEA10) (Neosartorya fumigata): xkiA (B0Y4D5)
- Aspergillus nidulans (strain FGSC A4 / ATCC 38163 / CBS 112.46 / NRRL 194 / M139) (Emericella nidulans): xkiA (Q5ASE0)
- Aspergillus niger: xkiA (Q8X167)
- Aspergillus niger (strain ATCC MYA-4892 / CBS 513.88 / FGSC A1513): xkiA (A2QMS4)
- Aspergillus oryzae (strain ATCC 42149 / RIB 40) (Yellow koji mold): xkiA (Q2U3V4)
- Aspergillus terreus (strain NIH 2624 / FGSC A1156): xkiA (Q0CIL2)
- Bacillus subtilis (strain 168): xylB (P39211)
- Bos taurus (Bovine): XYLB (Q3SYZ6)
- Escherichia coli (strain K12): xylB (P09099)
- Haemophilus influenzae (strain ATCC 51907 / DSM 11121 / KW20 / Rd): xylB (P44401)
- Homo sapiens (Human): XYLB (O75191)
- Klebsiella pneumoniae: xylB (P29444)
- Lactiplantibacillus pentosus (Lactobacillus pentosus): xylB (P21939)
- Lactococcus lactis subsp. lactis (strain IL1403) (Streptococcus lactis): xylB (Q9CFG8)
- Levilactobacillus brevis (Lactobacillus brevis): xylB (P35850)
- Mus musculus (Mouse): Xylb (Q3TNA1)
- Pongo abelii (Sumatran orangutan) (Pongo pygmaeus abelii): XYLB (Q5R830)
- Rattus norvegicus (Rat): Xylb (Q3MIF4)
- Saccharomyces cerevisiae (strain ATCC 204508 / S288c) (Baker's yeast): XKS1 (P42826)
- Schizosaccharomyces pombe (strain 972 / ATCC 24843) (Fission yeast): xks1 (Q9C0U6)
- Staphylococcus epidermidis (strain ATCC 12228 / FDA PCI 1200): xylB (Q8CR47)
- Staphylococcus epidermidis (strain ATCC 35984 / DSM 28319 / BCRC 17069 / CCUG 31568 / BM 3577 / RP62A): xylB (Q5HL88)
- Staphylococcus xylosus: xylB (P27155)
- Streptomyces coelicolor (strain ATCC BAA-471 / A3(2) / M145): xylB (Q9RK00)
- Streptomyces pseudogriseolus (Streptomyces gancidicus) (Streptomyces rubiginosus): xylB (P27156)

This is EC 2.7.1.17, xylulokinase.
Other names: Xylulose kinase
Class: Transferases (EC 2.-.-.-) > Transferring phosphorus-containing groups (EC 2.7.-.-) > Phosphotransferases with an alcohol group as acceptor (EC 2.7.1.-)
